MNXR166989: botryococcene c-methyltransferase

Reaction: S-adenosyl-L-homocysteine + 20-methyl-21,22-didehydro-20,21-dihydrobotryococcene + H(+) = S-adenosyl-L-methionine + C30 botryococcene
Mass and charge balanced.
EC numbers: 2.1.1.-; 2.1.1.263 (botryococcene C-methyltransferase)

The same reaction in each source database:
- KEGG R10195: S-Adenosyl-L-methionine + C30 Botryococcene <=> S-Adenosyl-L-homocysteine + 3-Methyl-1,2-didehydro-2,3-dihydrobotryococcene
- MetaCyc RXN-13282 (botryococcene c-methyltransferase): S-adenosyl-L-methionine + C30 botryococcene => showacene + S-adenosyl-L-homocysteine + H+
- Rhea 34667: C30 botryococcene + S-adenosyl-L-methionine = 20-methyl-21,22-didehydro-20,21-dihydrobotryococcene + S-adenosyl-L-homocysteine + H(+)
- ModelSEED rxn23540 (RXN-13282.c; botryococcene c-methyltransferase): S-Adenosyl-L-methionine + C30 botryococcene = S-Adenosyl-homocysteine + H+ + showacene
- ModelSEED rxn40072: S-Adenosyl-L-methionine + C30 Botryococcene = S-Adenosyl-homocysteine + H+ + 3-Methyl-1,2-didehydro-2,3-dihydrobotryococcene
